PMID:32669547 TMA16 Hsap
GO-CAM causal activity model. Organism: Homo sapiens.

Activities:
1. protein-macromolecule adaptor activity, enabled by TMA16 [PMID 32669547]

Gene products: TMA16